ModelSEED biochemistry: EC 4.7.1

2 reactions.

PRPn <=> Methane + 5-phospho-alpha-D-ribosyl 1,2-cyclic phosphate
  alpha-D-ribose-1-methylphosphonate-5-phosphate C-P-lyase (methane forming), rxn40081; EC 4.7.1.1; KEGG R10204
S-Adenosyl-L-methionine + Donor-H2 + alpha-D-ribose-1-[N-(phosphonomethyl)glycine] 5-phosphate <=> L-Methionine + Sarcosine + 5'-Deoxyadenosine + Acceptor + 5-phospho-alpha-D-ribosyl 1,2-cyclic phosphate
  unnamed reaction, rxn40853; EC 4.7.1.1; MetaCyc RXN-17959; not balanced as written (CPDFORMERROR)